Curated chemical-gene interactions, Comparative Toxicogenomics Database
Organism: Rattus norvegicus

Effects on cell and tissue processes:
- [Tobacco Smoke Pollution results in increased xenobiotic metabolic process] which results in increased abundance of the compound, in Urine (PMID 27793746, 27818348)

Compound: S-(3-hydroxypropyl)cysteine N-acetate (MeSH C001423)
